Biological oxidations

Organism: Homo sapiens
Source: Reactome R-HSA-211859; GO: xenobiotic metabolic process (GO:0006805)

Parent pathway: Metabolism
Contains the pathways:
- Phase II - Conjugation of compounds
- Phase I - Functionalization of compounds
- Aflatoxin activation and detoxification

All organisms are constantly exposed to foreign chemicals every day. These can be man-made (drugs, industrial chemicals) or natural (alkaloids, toxins from plants and animals). Uptake is usually via ingestion but inhalation and transdermal routes are also common.
The very nature of many chemicals that make them suitable for uptake by these routes, in other words their lipophilicty (favours fat solubility) is also the main reason organisms have developed mechanisms that convert them to hydrophilic (favours water solubility) compounds which are readily excreted via bile and urine. Otherwise, lipophilic chemicals would accumulate in the body and overwhelm defense mechanisms. This process is called biotransformation and is catalyzed by enzymes mainly in the liver of higher organisms but a number of other organs have considerable ability to process xenobiotica such as kidneys, gut and lungs. As well as xenobiotics, many endogenous compounds are commonly eliminated by this process.
This mechanism is of ancient origin and a major factor for its development in animals is plants. Most animals are plant eaters and thus are subject to a huge variety of chemical compounds which plants produce to stop themselves being eaten. This complex set of enzymes have several features which make them ideal for biotransformation;
(1) metabolites of the parent chemical are usually made more water soluble so it favours rapid excretion via bile and urine
(2) the enzymes possess broad and overlapping specificity to be able to deal with newly exposed chemicals
(3) metabolites of the parent generally don't have adverse biological effects.
In the real world however, all these criteria have exceptions. Many chemicals are transformed into reactive metabolites. In pharmacology, the metabolites of some parent drugs exert the desired pharmacological effect but in the case of polycyclic aromatic hydrocarbons (PAHs), which can undergo epoxidation, it results in the formation of an electrophile which can attack proteins and DNA.
Metabolism of xenobiotica occurs in several steps called Phase 1 (functionalization) and Phase 2 (conjugation). To improve water solubility, a functional group is added to or exposed on the chemical in one or more steps (Phase 1) to which hydrophilic conjugating species can be added (Phase 2). Functional groups can either be electrophilic (epoxides, carbonyl groups) or nucleophilic (hydroxyls, amino and sulfhydryl groups, carboxylic groups) (see picture).
Once chemicals undergo functionalization, the electrophilic or nucleophilic species can be detrimental to biological systems. Electrophiles can react with electron-rich macromolecules such as proteins, DNA and RNA by covalent interaction whilst nucleophiles have the potential to interact with biological receptors. That's why conjugation is so important as it mops up these potentially reactive species.
Many chemicals, when exposed to certain metabolizing enzymes can induce those enzymes, a process called enzyme induction. The effect of this is that these chemicals accelerate their own biotransformation and excretion. The reverse is also true where some chemicals cause enzyme inhibition. Some other factors that alter enzyme levels are sex, age and genetic predisposition. Between species, there can be considerable differences in biotransformation ability which is a problem faced by drug researchers interpreting toxicological results to humans.

Participating genes (sub-pathways included) (217): AADAC, ABHD10, ABHD14B, ACSM1, ACSM2A, ACSM2B, ACSM4, ACSM5, ACSS1, ACSS2, ACY1, ACY3, ADH1A, ADH1B, ADH1C, ADH4, ADH5, ADH6, ADH7, AHCY, AHR, AHRR, AIP, AKR1A1, AKR7A2, AKR7A3, AKR7L, ALDH1A1, ALDH1B1, ALDH2, ALDH3A1, AOC1, AOC2, AOC3, ARNT, ARNT2, AS3MT, BPHL, BPNT1, BPNT2, CBR3, CES1, CES2, CES3, CHAC1, CHAC2, CMBL, CNDP2, COMT, CYB5B, CYB5R3, CYP11A1, CYP11B1, CYP11B2, CYP19A1, CYP1A1, CYP1A2, CYP1B1, CYP21A2, CYP24A1, CYP26A1, CYP26B1, CYP26C1, CYP27A1, CYP27B1, CYP2A13, CYP2A6, CYP2A7, CYP2B6, CYP2C18, CYP2C19, CYP2C8, CYP2C9, CYP2D6, CYP2E1, CYP2F1, CYP2J2, CYP2R1, CYP2S1, CYP2U1, CYP2W1, CYP39A1, CYP3A4, CYP3A43, CYP3A5, CYP3A7, CYP46A1, CYP4A11, CYP4A22, CYP4B1, CYP4F11, CYP4F12, CYP4F2, CYP4F22, CYP4F3, CYP4F8, CYP4V2, CYP51A1, CYP7A1, CYP7B1, CYP8B1, DPEP1, DPEP2, EPHX1, ESD, FDX1, FDX2, FDXR, FMO1, FMO2, FMO3, GCLC, GCLM, GGCT, GGT1, GGT3P, GGT5, GGT6, GGT7, GLYAT, GLYATL1, GLYATL2, GLYATL3, GSS, GSTA1, GSTA2, GSTA3, GSTA4, GSTA5, GSTK1, GSTM1, GSTM2, GSTM3, GSTM4, GSTM5, GSTO1, GSTO2, GSTP1, GSTT1, GSTT2, GSTT2B, GSTZ1, HEMK2, HPGDS, HSP90AB1, MAOA, MAOB, MAT1A, MAT2A, MAT2B, MGST1, MGST2, MGST3, MTARC1, MTARC2, MTR, MTRR, NAT1, NAT2, NCOA1, NCOA2, NNMT, NQO2, NR1H4, OPLAH, PAOX, PODXL2, POMC, POR, PTGES3, PTGIS, PTGS1, RXRA, SLC35D1, SLC35D2, SMOX, SULT1A1, SULT1A2, SULT1A3, SULT1A4, SULT1B1, SULT1C2, SULT1C4, SULT1E1, SULT2A1, SULT2B1, SULT4A1, SULT6B1, TBXAS1, TPMT, TPST1, TPST2, TRMT112, UGDH, UGP2, UGT1A1, UGT1A10, UGT1A3, UGT1A4, UGT1A5, UGT1A6, UGT1A7, UGT1A8, UGT1A9, UGT2A1, UGT2A2, UGT2A3, UGT2B10, UGT2B11, UGT2B15, UGT2B17, UGT2B28, UGT2B4, UGT2B7, UGT3A1, UGT3A2, UXS1